Compound: (2E,6Z,9Z,12Z,15Z,18Z)-Tetracosahexaenoyl-CoA
KEGG compound C16387
Also called: (2E,6Z,9Z,12Z,15Z,18Z)-Tetracosa-2,6,9,12,15,18-hexaenoyl-CoA

[Properties]
* Formula: C45H70N7O17P3S
* Exact mass: 1105.3762
* Mol weight: 1106.0603

[Reactions]
* (6Z,9Z,12Z,15Z,18Z)-Tetracosapentaenoyl-CoA + Oxygen <=> (2E,6Z,9Z,12Z,15Z,18Z)-Tetracosahexaenoyl-CoA + Hydrogen peroxide (R07950, EC 1.3.3.6)
* (3R,6Z,9Z,12Z,15Z,18Z)-3-Hydroxytetracosapentaenoyl-CoA <=> (2E,6Z,9Z,12Z,15Z,18Z)-Tetracosahexaenoyl-CoA + H2O (R07951, EC 4.2.1.119)

[Pathways]
* Fatty acid metabolism (map01212)

[Modules]
* beta-Oxidation, peroxisome, VLCFA (M00861)

[Classification]
* Lipids > FA  Fatty acyls > FA07 Fatty esters > FA0705 Fatty acyl CoAs

[Cross-references]
* PubChem: 47205685
* ChEBI: 80481
* NIKKAJI: J2.802.550E
